Text mining of the figure suggests these Homo sapiens genes: FLT3, TST, KIT
Text mining of the figure suggests these Mus musculus genes: Flt3, Tst, Kit, ras

Caption: FLT3 and KIT inhibitors and the RAS-RAF-MEK-ERK signaling pathway and its inhibitors.
Paper: New Perspectives in Treating Acute Myeloid Leukemia: Driving towards a Patient-Tailored Strategy. Fabio Andreozzi, et al. Int J Mol Sci. 2022 Apr;23(7):3887. PMC8999556, F4
Pathway figure: New Perspectives in Treating Acute Myeloid Leukemia: Driving towards a Patient-Tailored Strategy
